A compound

Properties:
Formula: C12H12BrN3S2
Exact mass: 340.9656
Mol weight: 342.2778

Name of this compound: Triazolidinedithione
KEGG compound C10978
Also called: 4-Bromophenyl-1,2-tetramethylene-1,2,4-triazolidine-3,5-dithione

Cross-references:
PubChem: 13161
ChEBI: 9676
NIKKAJI: J720.782D
